Pyruvic Acid
Danio rerio, Comparative Toxicogenomics Database, MeSH D019289

Effects on cell and tissue processes:
- [epoxiconazole affects pyruvate metabolic process] which results in decreased abundance of Pyruvic Acid, in Tissues (PMID 28601015)
- Pyruvic Acid affects response to cyanide, in Embryo, Nonmammalian (PMID 29879736)
